tcf7l1a (ZFIN:ZDB-GENE-980605-30)
Organism: Danio rerio
Type: Gene Ontology causal activity model

Annotated activities:
- tcf7l1a has DNA binding [direct assay: PMID 19176587]
- tcf7l1a acts causally upstream of or within positive regulation of cell population proliferation [genetic interaction: PMID 19176587]
- tcf7l1a acts causally upstream of or within negative regulation of Wnt signaling pathway (part of dorsal/ventral axis specification) [genetic interaction: PMID 22100263]
- tcf7l1a acts causally upstream of or within heart development [mutant phenotype: PMID 23707897]
- tcf7l1a acts causally upstream of or within negative regulation of Wnt signaling pathway [mutant phenotype: PMID 11057671]
- tcf7l1a acts causally upstream of or within embryonic camera-type eye formation [mutant phenotype: PMID 30777146]
- tcf7l1a acts causally upstream of or within not spinal cord dorsal/ventral patterning [genetic interaction: PMID 19176587]
- tcf7l1a acts causally upstream of or within rostrocaudal neural tube patterning [mutant phenotype: PMID 17215296]
- tcf7l1a acts causally upstream of or within negative regulation of canonical Wnt signaling pathway (part of anterior/posterior pattern specification (input neural plate)) [genetic interaction: PMID 22100263]
- tcf7l1a acts causally upstream of or within cell proliferation in dorsal spinal cord [genetic interaction: PMID 18062957]
- tcf7l1a acts causally upstream of or within forebrain development [genetic interaction: PMID 22007134]
- tcf7l1a acts causally upstream of or within generation of neurons [genetic interaction: PMID 19176587]
- tcf7l1a acts causally upstream of or within endothelial cell fate specification [genetic interaction: PMID 23707897]
- tcf7l1a acts causally upstream of or within midbrain development [mutant phenotype: PMID 17215296]
- tcf7l1a acts causally upstream of or within embryonic camera-type eye morphogenesis [genetic interaction: PMID 18694563]
- tcf7l1a acts causally upstream of or within head morphogenesis [mutant phenotype: PMID 11057671]
- tcf7l1a has protein binding; input tle3a [physical interaction: PMID 25371059]
Other statements:
- tcf7l1a (located in nucleus) [direct assay: PMID 11057671]